Glyoxylate and dicarboxylate metabolism in Saccharomyces cerevisiae S288C
Subsystem of Smallbone2013 - Yeast metabolic model with modular rate law, merged with Pritchard 2002 (BioModels BIOMD0000000473), a genome-scale metabolic model of Saccharomyces cerevisiae S288C. It holds 5 reactions.
The model assigns no subsystems; reactions are grouped by the KEGG pathway of their KEGG reaction, so a group may be only a fragment of its pathway.

- citrate ⇌ cis-aconitate in the cell. citrate to cis-aconitate(3-), no gene assigned.
- cis-aconitate ⇌ isocitrate in the cell. cis-aconitate(3-) to isocitrate, no gene assigned.
- isocitrate ⇌ glyoxylate + succinate in the cell. isocitrate lyase, no gene assigned.
- 5,10-methylenetetrahydrofolate + L-glycine ⇌ L-serine + THF in the cell. glycine hydroxymethyltransferase, no gene assigned.
- (S)-malate + NAD ⇌ NADH + oxaloacetate in the cell. malate dehydrogenase, no gene assigned.